Caption: Networks of differentially-expressed genes at baseline in familial SFs with the V126D-p16 mutation (Group 2) were generated using Ingenuity Pathway Analysis software. Genes upregulated or downregulated in Group 2 (vs. Group 1) were highlighted in red or green, respectively.
Paper: Altered transcriptome signature of phenotypically normal skin fibroblasts heterozygous for CDKN2A in familial melanoma: relevance to early intervention. Meiyun Fan, et al. Oncotarget. 2013 Jan;4(1):128-141. PMC3702213, F3
Pathway figure: Altered transcriptome signature of phenotypically normal skin fibroblasts heterozygous for CDKN2A in familial melanoma: relevance to early intervention
